MNXR133937: acetyl-CoA C-acyltransferase

Reaction: tetradecanoyl-CoA + propanoyl-CoA = 3-Oxo-2-methylpalmitoyl-CoA + CoA
Not balanced or not checked.
Compounds:
- tetradecanoyl-CoA (MNXM1104283; chebi:57385), C35H58N7O17P3S, charge -4, SMILES CCCCCCCCCCCCCC(=O)SCCNC(=O)CCNC(=O)[C@H](O)C(C)(C)COP(=O)([O-])OP(=O)([O-])OC[C@H]1O[C@@H](N2C=NC3=C2N=CN=C3N)[C@H](O)[C@@H]1OP(=O)([O-])[O-]
- propanoyl-CoA (MNXM1364266; chebi:57392), C24H36N7O17P3S, charge -4, SMILES CCC(=O)SCCNC(=O)CCNC(=O)[C@H](O)C(C)(C)COP(=O)([O-])OP(=O)([O-])OC[C@H]1O[C@@H](N2C=NC3=C2N=CN=C3N)[C@H](O)[C@@H]1OP(=O)([O-])[O-]
- 3-Oxo-2-methylpalmitoyl-CoA (MNXM166233; sabiorkM:23790)
- CoA (MNXM727276; chebi:57287), C21H32N7O16P3S, charge -4, SMILES CC(C)(COP(=O)([O-])OP(=O)([O-])OC[C@H]1O[C@@H](N2C=NC3=C2N=CN=C3N)[C@H](O)[C@@H]1OP(=O)([O-])[O-])[C@@H](O)C(=O)NCCC(=O)NCCS
EC numbers: 2.3.1.16 (acetyl-CoA C-acyltransferase)

The same reaction in each source database:
- SABIO-RK 9719: Coenzyme A + 3-Oxo-2-methylpalmitoyl-CoA = Propanoyl-CoA + Myristoyl-CoA
